Organism: Homo sapiens
Category: Metabolite Pathway / Drug Action

Summary
Bilastine is a second-generation piperidine H1-antihistamine. H1-antihistamines interfere with the agonist action of histamine at the H1 receptor and are administered to attenuate inflammatory process in order to treat conditions such as allergic rhinitis, allergic conjunctivitis, and urticaria. Reducing the activity of the NF-κB immune response transcription factor through the phospholipase C and the phosphatidylinositol (PIP2) signalling pathways also decreases antigen presentation and the expression of pro-inflammatory cytokines, cell adhesion molecules, and chemotactic factors. Furthermore, lowering calcium ion concentration leads to increased mast cell stability which reduces further histamine release. First-generation antihistamines readily cross the blood-brain barrier and cause sedation and other adverse central nervous system (CNS) effects (e.g. nervousness and insomnia). Second-generation antihistamines are more selective for H1-receptors of the peripheral nervous system (PNS) and do not cross the blood-brain barrier. Consequently, these newer drugs elicit fewer adverse drug reactions.

Proteins
Gβ (GNB1, P62873); Protein kinase C beta type (PRKCB, P05771); Inositol 1,4,5-trisphosphate receptor type 1 (ITPR1, Q14643); Guanine nucleotide-binding protein G(q) subunit alpha (GNAQ, P50148); 1-phosphatidylinositol 4,5-bisphosphate phosphodiesterase beta-1 (PLCB1, Q9NQ66); Gγ (GNG2, P59768); Nuclear factor NF-kappa-B p105 subunit (NFKB1, P19838); Histamine H1 receptor (HRH1, P35367)

Metabolites
1,2-diacyl-sn-glycerol; Bilastine; Calcium; Guanosine diphosphate; Guanosine triphosphate; Histamine; Inositol 1,4,5-trisphosphate; Water; phosphatidylinositol 4,5-bisphosphate

Steps
1. Transport: Calcium [Endoplasmic Reticulum] => Calcium [Cytoplasm]; transporter: Inositol 1,4,5-trisphosphate receptor type 1 (ITPR1)
2. Histamine H1 receptor (Homo sapiens)_Gαq (Homo sapiens)_Guanosine diphosphate_Gβγ (Homo sapiens) (HRH1, GNAQ, GNB1, GNG2) => Histamine_Histamine H1 receptor (Homo sapiens) (HRH1) + Guanosine triphosphate_Gαq (Homo sapiens) (GNAQ) + Gβγ (GNB1, GNG2); in Cell Membrane
3. Water + phosphatidylinositol 4,5-bisphosphate => 1,2-diacyl-sn-glycerol + Inositol 1,4,5-trisphosphate; catalyst: 1-phosphatidylinositol 4,5-bisphosphate phosphodiesterase beta-1 (PLCB1); in Cell Membrane

Regulation
Bilastine inhibits (-) [Histamine:Histamine H1 receptor]
[Guanosine triphosphate:Gαq] activates (+) Phospholipase C, beta 1
Histamine activates (+) [Histamine H1 receptor:Gαq:Guanosine diphosphate:Gβγ]
1,2-Diacyl-sn-glycerol activates (+) protein kinase C beta
Inositol 1,4,5-trisphosphate activates (+) Inositol 1,4,5-trisphosphate receptor type 1 (ITPR1)
protein kinase C beta activates (+) Nuclear factor NF-kappa-B p105 subunit (NFKB1)
Calcium activates (+) protein kinase C beta

Linked pathways
Mast Cells Release Histamine via Histamine

References
PMID 22035879, PMID 7913608, PMID 2174351, PMID 28467671, PMID 11118617, PMID 10760467, PMID 9628581, PMID 27108799, PMID 3095147, PMID 16710414, PMID 10833460, PMID 17974005

Pathway: Bilastine H1-Antihistamine Action (SMP0060170, PW061119)